Text mining of the figure suggests these Homo sapiens genes: CXCL8, CXCL6, CXCL1, CXCL2, CXCL11, CXCL9, CXCL10, CXCL12, CXCL13, CXCL16, CXCR5, CXCR6, JAK2, JAK3, TF

Caption: CXCR signaling pathway. Activation of CXCR signaling begins with the binding of ligands to their receptors, triggering conformational changes that activate the receptors. Ligand binding induces interactions between activated CXCR and heterotrimeric G proteins, predominantly Gαi proteins. This interaction leads to the dissociation of Gαi subunits from Gβγ subunits. The activated Gαi subunits and Gβγ subunits subsequently initiate intracellular signaling cascades through various downstream effectors. The Gαi subunit inhibits AC, reducing cAMP levels and subsequently decreasing PKA activity. The Gβγ subunits directly bind to and stimulate PLC-β, which cleaves PIP2 to produce IP3 and DAG. IP3 promotes the release of Ca2+ from intracellular stores, while DAG activates PKC. Activated CXCR can also stimulate PI3K, leading to the synthesis of PIP3. PIP3 recruits and activates Akt, which regulates cell survival, proliferation, and other cellular processes. CXCR activation initiates the activation of MAPK cascades, including the JNK, p38 MAPK, and ERK pathways, which are involved in cell proliferation, differentiation, and gene expression regulation. Additionally, CXCR activation triggers the activation of NF-κB, which is a transcription factor that regulates inflammatory and immune responses. CXCR: C-X-C motif chemokine receptor; AC: adenylyl cyclase; cAMP: cyclic adenosine monophosphate; PKA: protein kinase A; PLC-β: phospholipase C-β; PIP2: phosphatidylinositol 4,5-bisphosphate; IP3: inositol trisphosphate; DAG: diacylglycerol; Ca2+: calcium ions; PKC: protein kinase C; PI3K: phosphatidylinositol 3-kinase; PIP3: phosphatidylinositol (3,4,5)-trisphosphate; Akt: protein kinase B; MAPK: mitogen-activated protein kinase; JNK: c-Jun N-terminal kinase; ERK: extracellular signal-regulated kinase; NF-κB: nuclear factor kappa-B
Paper: The Involvement of Cysteine-X-Cysteine Motif Chemokine Receptors in Skin Homeostasis and the Pathogenesis of Allergic Contact Dermatitis and Psoriasis. Wenjie Liu, et al. Int J Mol Sci. 2024 Jan;25(2). PMC10815665, F2
Pathway figure: CXCR signaling pathway
